Relations of Homo sapiens BBS10 in Comparative Toxicogenomics Database, through Pathway Commons
This database curates links between chemicals and genes. Its gene-to-gene pairs are inferred by rule, often only because both genes are linked to the same chemical, so the cited papers may not show a direct effect.

BBS10 has its expression controlled by NOG [PMID 27188386].
BBS10 is affected by (-)-epigallocatechin 3-gallate [PMID 22079256]; Lactic Acid [PMID 30851411]; Zinc deficiency [PMID 22171008]; aflatoxin M1 [PMID 30928695]; benzo[a]pyrene [PMID 27901495]; calcitriol [PMID 16002434]; cisplatin [PMID 27392435]; copper(II) sulfate [PMID 19549813]; cyclosporin A [PMID 20106945, 25562108, 27989131]; dicrotophos [PMID 28302478]; dorsomorphin [PMID 27188386]; doxorubicin [PMID 29803840]; formaldehyde [PMID 23649840]; phenobarbital [PMID 19159669]; potassium chromate [PMID 22079256]; progesterone [PMID 18070364]; trichostatin A [PMID 24935251, 26272509, 27188386]; urethane [PMID 28818685].